Calvin-Benson-Bassham cycle (MetaCyc pathway; reactions matched in BKMS-react)

1. sedoheptulose 1,7-bisphosphate + H2O = sedoheptulose 7-phosphate + phosphate
   enzyme: fructose-bisphosphatase (EC 3.1.3.11) [Homo sapiens FBP1, FBP2; Mus musculus Fbp1, Fbp2; Saccharomyces cerevisiae S288C FBP1; Escherichia coli K-12 fbp, yggF, glpX; Arabidopsis thaliana CFBP1, CYFBP; Bacillus subtilis subsp. subtilis str. 168 fbp, glpX]; sedoheptulose-bisphosphatase (EC 3.1.3.37) [Saccharomyces cerevisiae S288C SHB17; Arabidopsis thaliana At3g55800]
   note: natural substrates
   ids: KEGG R01845; MetaCyc SEDOHEPTULOSE-BISPHOSPHATASE-RXN; SABIO-RK 1923; BRENDA BR15940
2. sedoheptulose 1,7-bisphosphate = glycerone phosphate + D-erythrose 4-phosphate
   enzyme: fructose-bisphosphate aldolase (EC 4.1.2.13) [Homo sapiens ALDOA, ALDOB, ALDOC; Mus musculus Aldoa, Aldob, Aldoc; Saccharomyces cerevisiae S288C FBA1; Escherichia coli K-12 fbaB, fbaA; Arabidopsis thaliana FBA4, FBA5, FBA6, FBA7, FBA8, FBA1, FBA2, FBA3; Bacillus subtilis subsp. subtilis str. 168 fbaA]
   note: This is an alternative substrate reaction of E.C. 4.1.2.13.; natural substrates
   ids: KEGG R01829; MetaCyc SEDOBISALDOL-RXN; SABIO-RK 45; BRENDA BS1655
3. D-fructose 1,6-bisphosphate + H2O = D-fructose 6-phosphate + phosphate
   enzyme: fructose-bisphosphatase (EC 3.1.3.11) [Homo sapiens FBP1, FBP2; Mus musculus Fbp1, Fbp2; Saccharomyces cerevisiae S288C FBP1; Escherichia coli K-12 fbp, yggF, glpX; Arabidopsis thaliana CFBP1, CYFBP; Bacillus subtilis subsp. subtilis str. 168 fbp, glpX]; N-acylneuraminate-9-phosphatase (EC 3.1.3.29) [Homo sapiens NANP; Mus musculus Nanp]; sedoheptulose-bisphosphatase (EC 3.1.3.37) [Saccharomyces cerevisiae S288C SHB17; Arabidopsis thaliana At3g55800]; 3'(2'),5'-bisphosphate nucleotidase (EC 3.1.3.7) [Homo sapiens BPNT1, BPNT2; Mus musculus Bpnt1, Bpnt2; Saccharomyces cerevisiae S288C MET22; Escherichia coli K-12 cysQ; Arabidopsis thaliana SAL1, SAL2, SAL3, SAL4, AHL, At4g05090; Bacillus subtilis subsp. subtilis str. 168 nrnA]
   note: natural substrates
   ids: KEGG R00762,R04780; MetaCyc F16BDEPHOS-RXN; SABIO-RK 10378,1117; BRENDA BR19198
4. D-fructose 1,6-bisphosphate = glycerone phosphate + D-glyceraldehyde 3-phosphate
   enzyme: fructose-bisphosphate aldolase (EC 4.1.2.13) [Homo sapiens ALDOA, ALDOB, ALDOC; Mus musculus Aldoa, Aldob, Aldoc; Saccharomyces cerevisiae S288C FBA1; Escherichia coli K-12 fbaB, fbaA; Arabidopsis thaliana FBA4, FBA5, FBA6, FBA7, FBA8, FBA1, FBA2, FBA3; Bacillus subtilis subsp. subtilis str. 168 fbaA]; tagatose-bisphosphate aldolase (EC 4.1.2.40) [Escherichia coli K-12 gatY, kbaY]
   note: natural substrates
   ids: KEGG R01068,R01070; MetaCyc F16ALDOLASE-RXN; SABIO-RK 1338,3; BRENDA BR344,BS398846
5. 2 3-phospho-D-glycerate + 2 H+ = D-ribulose 1,5-bisphosphate + CO2 + H2O
   enzyme: ribulose-bisphosphate carboxylase (EC 4.1.1.39) [Arabidopsis thaliana rbcL]
   note: multi-step reaction (isomerization, carboxylation, hydration and cleavage); natural substrates, multi-step reaction
   ids: KEGG R00024; MetaCyc RIBULOSE-BISPHOSPHATE-CARBOXYLASE-RXN; SABIO-RK 9130; BRENDA BR297
6. ATP + 3-phospho-D-glycerate = ADP + 3-phospho-D-glyceroyl phosphate
   enzyme: phosphoglycerate kinase (GTP) (EC 2.7.2.10); phosphoglycerate kinase (EC 2.7.2.3) [Homo sapiens PGK1, PGK2; Mus musculus Pgk1, Pgk2; Saccharomyces cerevisiae S288C PGK1; Escherichia coli K-12 pgk; Arabidopsis thaliana PGK1, At1g56190, PGK3; Bacillus subtilis subsp. subtilis str. 168 pgk]
   note: natural substrates
   ids: KEGG R01512; MetaCyc PHOSGLYPHOS-RXN; SABIO-RK 6,7644; BRENDA BR47826,BS422744
7. sedoheptulose 7-phosphate + D-glyceraldehyde 3-phosphate = D-ribose 5-phosphate + D-xylulose 5-phosphate
   enzyme: transketolase (EC 2.2.1.1) [Homo sapiens TKTL1, TKTL2, TKT; Mus musculus Tktl1, Tktl2, Tkt; Saccharomyces cerevisiae S288C TKL1, TKL2; Escherichia coli K-12 tktA, tktB; Arabidopsis thaliana TKL-1, TKL-2; Bacillus subtilis subsp. subtilis str. 168 tkt]; formaldehyde transketolase (EC 2.2.1.3)
   note: TPP-dependent enzyme (see R06863+R06861); natural substrates
   ids: KEGG R01641; MetaCyc 1TRANSKETO-RXN; BRENDA BR43957,BS320211
8. D-xylulose 5-phosphate + D-erythrose 4-phosphate = D-fructose 6-phosphate + D-glyceraldehyde 3-phosphate
   enzyme: transketolase (EC 2.2.1.1) [Homo sapiens TKTL1, TKTL2, TKT; Mus musculus Tktl1, Tktl2, Tkt; Saccharomyces cerevisiae S288C TKL1, TKL2; Escherichia coli K-12 tktA, tktB; Arabidopsis thaliana TKL-1, TKL-2; Bacillus subtilis subsp. subtilis str. 168 tkt]; formaldehyde transketolase (EC 2.2.1.3)
   note: natural substrates
   ids: KEGG R01067,R01830; MetaCyc 2TRANSKETO-RXN; SABIO-RK 1337; BRENDA BS320170,BS320221,BS434641
9. D-glyceraldehyde 3-phosphate + phosphate + NADP+ = 3-phospho-D-glyceroyl phosphate + NADPH + H+
   enzyme: glyceraldehyde-3-phosphate dehydrogenase (phosphorylating) (EC 1.2.1.12) [Homo sapiens GAPDHS, GAPDH; Mus musculus Gapdhs, Gapdh; Saccharomyces cerevisiae S288C TDH1, TDH2, TDH3; Escherichia coli K-12 gapA; Arabidopsis thaliana GAPC1, GAPC2, GAPCP1, GAPCP2; Bacillus subtilis subsp. subtilis str. 168 gapA]; glyceraldehyde-3-phosphate dehydrogenase (NADP+) (phosphorylating) (EC 1.2.1.13) [Arabidopsis thaliana GAPA1, GAPA2, GAPB]; glyceraldehyde-3-phosphate dehydrogenase (NAD(P)+) (phosphorylating) (EC 1.2.1.59) [Bacillus subtilis subsp. subtilis str. 168 gapB]; glyceraldehyde-3-phosphate dehydrogenase (NADP+) (EC 1.2.1.9) [Arabidopsis thaliana ALDH11A3]
   note: NAD+ (ec 1.2.1.59, see R01061); natural substrates
   ids: KEGG R01063; MetaCyc 1.2.1.13-RXN,GAPDHSYNEC-RXN; SABIO-RK 1335,7845; BRENDA BR1125,BS424566
10. D-Glyceraldehyde 3-phosphate = glycerone phosphate
   enzyme: triose-phosphate isomerase (EC 5.3.1.1) [Homo sapiens TPI1; Mus musculus Tpi1; Saccharomyces cerevisiae S288C TPI1; Escherichia coli K-12 tpiA; Arabidopsis thaliana TIM, CTIMC; Bacillus subtilis subsp. subtilis str. 168 tpiA]
   note: natural substrates
   ids: KEGG R01015; MetaCyc TRIOSEPISOMERIZATION-RXN; SABIO-RK 4; BRENDA BR219
11. D-Ribose 5-phosphate = D-ribulose 5-phosphate
   enzyme: ribose-5-phosphate isomerase (EC 5.3.1.6) [Homo sapiens RPIA; Mus musculus Rpia; Saccharomyces cerevisiae S288C RKI1; Escherichia coli K-12 rpiA, rpiB; Arabidopsis thaliana RPI1, RPI2, RPI3, RPI4]
   note: natural substrates
   ids: KEGG R01056; MetaCyc RIB5PISOM-RXN; BRENDA BR237
12. D-ribulose 5-phosphate = D-xylulose 5-phosphate
   enzyme: ribulose-phosphate 3-epimerase (EC 5.1.3.1) [Homo sapiens RPEL1, RPE; Mus musculus Rpe; Saccharomyces cerevisiae S288C RPE1; Escherichia coli K-12 rpe; Arabidopsis thaliana RPE; Bacillus subtilis subsp. subtilis str. 168 rpe]; D-erythrulose 4-phosphate isomerase (EC 5.3.1.34)
   note: natural substrates
   ids: KEGG R01529; MetaCyc RIBULP3EPIM-RXN; SABIO-RK 62; BRENDA BR184
13. ATP + D-ribulose 5-phosphate = ADP + D-ribulose 1,5-bisphosphate
   enzyme: phosphoribulokinase (EC 2.7.1.19) [Escherichia coli K-12 prkB; Arabidopsis thaliana At1g32060]
   note: natural substrates
   ids: KEGG R01523; MetaCyc PHOSPHORIBULOKINASE-RXN; SABIO-RK 1692; BRENDA BR47758
Gene names in square brackets are Swiss-Prot proteins with that EC number.